dehydro coenzyme F420 reductase
EC 1.3.8.17
Class: Oxidoreductases > Acting on the CH-CH group of donors > With a flavin as acceptor
Systematic name: oxidized coenzyme F420-0:FMN oxidoreductase
Also called: fbiB (gene name)

Reaction:
- oxidized coenzyme F420-0 + FMN = dehydro coenzyme F420-0 + FMNH2

Reactions in KEGG:
- Coenzyme F420-0 + FMN <=> Dehydro coenzyme F420-0 + Reduced FMN (R12720)

Substrates:
- oxidized coenzyme F420-0; FMN

Products:
- dehydro coenzyme F420-0; FMNH2

Pathways:
- Methane metabolism (map00680)
- Metabolic pathways (map01100)
- Microbial metabolism in diverse environments (map01120)

Comment:
- This enzyme is involved in the biosynthesis of factor 420 (coenzyme F420), a redox-active compound found in all methanogenic archaea, as well as some eubacteria. In some eubacteria the enzyme is multifunctional, also catalysing the activities of EC 6.3.2.31, coenzyme F420-0:L-glutamate ligase, and EC 6.3.2.34, coenzyme F420-1:gamma-L-glutamate ligase.

Orthologs:
- dehydro coenzyme F420 reductase / coenzyme F420-0:L-glutamate ligase / coenzyme F420-1:gamma-L-glutamate ligase (fbiB, K24998)

History:
- EC 1.3.8.17 created 2021

References:
- Bashiri G et al. A revised biosynthetic pathway for the cofactor F420 in prokaryotes. Nat Commun 10:1558 (2019) PMID:30952857
